MNXR147770: UDP-N-acetyl-D-glucosamine:poly(ribitol-phosphate) alpha-N-acetylglucosaminyltransferase

Reaction: UDP + G10560 = UDP-N-acetyl-D-glucosamine + G10558
Not balanced or not checked.
Compounds:
- UDP (MNXM1102130; keggG:G10619)
- G10560 (MNXM741537; keggG:G10560)
- UDP-N-acetyl-D-glucosamine (MNXM736712; keggG:G10610)
- G10558 (MNXM740143; keggG:G10558), C5H11O7P*2, charge 0, SMILES [*]C[C@H](O)[C@H](O)[C@H](O)COP(=O)(O)O[*]
EC numbers: 2.4.1.70 (poly(ribitol-phosphate) alpha-N-acetylglucosaminyltransferase)

The same reaction in each source database:
- KEGG R06182 (UDP-N-acetyl-D-glucosamine:poly(ribitol-phosphate) alpha-N-acetylglucosaminyltransferase): G10558 + UDP-N-acetyl-D-glucosamine <=> G10560 + UDP
